Pathway figure: Possible biosynthetic pathways for sesame lignans, sesamin and sesamolin
Paper: Analysis of expression sequence tags from a full-length-enriched cDNA library of developing sesame seeds (Sesamum indicum). Tao Ke, et al. BMC Plant Biol. 2011;11:180-180. PMC3311628, F5
Automatic matches of the figure's words to Homo sapiens gene names (unchecked): APEX1

Caption: Possible biosynthetic pathways for sesame lignans, sesamin and sesamolin. The pathway map was constructed based on KEGG pathway map (see http://www.genome.jp/kegg-bin/show_pathway?map00940). Numbers correspond to individual reactions and serve to identify the respective enzyme in Additional file . Candidate gene found in the present sesame seed ESTs dataset was shown as green.
